2-(glutathion-S-yl)-propene (cpd33116) in ModelSEED biochemistry

formula C13H20N3O6S, charge -1, mass 346.377; SMILES C=CCSC[C@H](NC(=O)CC[C@H]([NH3+])C(=O)[O-])C(=O)NCC(=O)[O-]; InChIKey HYWLPDOKCGRIQZ-IUCAKERBSA-M

MetaCyc CPD-17444

Formed in:
- H+ + Acceptor + 2-(glutathion-S-yl)-2-carboxypropane <=> CO2 + Donor-H2 + 2-(glutathion-S-yl)-propene (rxn43058)
Consumed in:
- H2O + 2-(glutathion-S-yl)-propene <=> Glycine + gamma-L-glutamyl-[(S)-allyl]-L-cysteine (rxn44962)